Ras Family of Small GTPases In Immunity And Inflammation
Ras Family of Small GTPases In Immunity And Inflammation. Derek S. Johnson, et al. Curr Opin Pharmacol. ;12(4):458-463. PMC3374043, Figure 3

Ras signaling pathway is highlighted in Red. The Ral signaling segment of the Ras pathway is additionally marked in Green.
